Acebutolol
organism not stated, Comparative Toxicogenomics Database, MeSH D000070

Acebutolol binds to protein:
- ABCB1 (PMID 10783826)
